Curated chemical-gene interactions, Comparative Toxicogenomics Database
Organism: Homo sapiens

The compound analog results in decreased activity of protein:
- CYP1A2, CYP2A6, CYP2B6, CYP2C19, CYP2C8, CYP2C9, CYP2D6, CYP2E1 (PMID 26599973)

Interactions in context:
- [the compound analog results in decreased activity of CYP1A2 protein] which results in decreased metabolism of Phenacetin (PMID 26599973)
- [the compound analog results in decreased activity of CYP2A6 protein] which results in decreased metabolism of coumarin (PMID 26599973)
- [the compound analog results in decreased activity of CYP2B6 protein] which results in decreased metabolism of Bupropion (PMID 26599973)
- [the compound analog results in decreased activity of CYP2C19 protein] which results in decreased metabolism of Omeprazole (PMID 26599973)
- [the compound analog results in decreased activity of CYP2C8 protein] which results in decreased metabolism of Amodiaquine (PMID 26599973)
- [the compound analog results in decreased activity of CYP2C9 protein] which results in decreased metabolism of Diclofenac (PMID 26599973)
- [the compound analog results in decreased activity of CYP2D6 protein] which results in decreased metabolism of Dextromethorphan (PMID 26599973)
- [the compound analog results in decreased activity of CYP2E1 protein] which results in decreased metabolism of Chlorzoxazone (PMID 26599973)

Effects on cell and tissue processes:
- the compound analog results in decreased androgen metabolic process, in Microsomes, Liver (PMID 26599973)
- [the compound analog results in decreased androgen metabolic process] which results in decreased metabolism of Testosterone, in Microsomes, Liver (PMID 26599973)

Compound: Tryptamines (MeSH D014363)
